SBML model, repository sybila/biodivine-boolean-models: Signal Transduction in Fibroblasts (part 1 of 4)

Publication: PMID 18250321

This model represents a set of generic, commonly expressed receptor signaling pathways, including EGFR, G-protein-coupled receptor (alpha i, alpha q, alpha 12/13, and alpha s ligands), integrin, and stress pathways.

Compartments: extracellular; cytosol

Species
- alpha_qL: symbol S_12; in extracellular; fixed
- EGF: symbol S_16; in extracellular; fixed. Epidermal growth factor UniProt ID: P01133 Gene Name: EGF Gene ID: 1950
- ECM: symbol S_17; in extracellular; fixed. Extracellular matrix protein 1 [Homo sapiens (human)]
- IL1_TNF: symbol S_48; in extracellular; fixed
- Stress: symbol S_87; in extracellular; fixed
- ExtPump: symbol S_115; in extracellular; fixed
- alpha_sL: symbol S_128; in extracellular; fixed
- alpha_1213L: symbol S_134; in extracellular; fixed
- alpha_iL: symbol S_139; in extracellular; fixed
- Gbg_s: symbol S_1; in cytosol; initial 0; levels 0-1
- DAG: symbol S_2; in cytosol; initial 0; levels 0-1. Diacylglycerol PubChem ID: 6026790
- IP3R1: symbol S_3; in cytosol; initial 0; levels 0-1. Uniprot ID: Q14643
- Gaq: symbol S_4; in cytosol; initial 0; levels 0-1. Uniprot ID: P50148
- Tab_12: symbol S_5; in cytosol; initial 0; levels 0-1
- NIK: symbol S_6; in cytosol; initial 0; levels 0-1. Mitogen-activated protein kinase kinase kinase 14 [Homo sapiens (human)]
- Raf_Loc: symbol S_7; in cytosol; initial 0; levels 0-1
- SAPK: symbol S_8; in cytosol; initial 0; levels 0-1. Uniprot ID: Q15759 Uniprot ID: P45983
- PKC_primed: symbol S_9; in cytosol; initial 0; levels 0-1
- RalGDS: symbol S_10; in cytosol; initial 0; levels 0-1
- B_Parvin: symbol S_11; in cytosol; initial 0; levels 0-1. Beta Parvin
- Gab1: symbol S_13; in cytosol; initial 0; levels 0-1. GRB2-associated binding protein 1 UniProt ID: Q13480
- Csk: symbol S_14; in cytosol; initial 0; levels 0-1. C-terminal Src kinase Csk regulation has been reviewed in [18] Uniprot ID: P41240
- Palpha_sR: symbol S_15; in cytosol; initial 0; levels 0-1
- Rap1: symbol S_18; in cytosol; initial 0; levels 0-1. Uniprot ID: P18613
- PDK1: symbol S_19; in cytosol; initial 0; levels 0-1. 3-phosphoinositide-dependent protein kinase 1 Uniprot ID: Q15118 Gene Name: PDPK1
- AC: symbol S_20; in cytosol; initial 0; levels 0-1. adenylate cyclase
- CaMK: symbol S_21; in cytosol; initial 0; levels 0-1. Uniprot ID: Q16566
- MKK6: symbol S_22; in cytosol; initial 0; levels 0-1. Mitogen-activated protein kinase kinase 6 UniProt ID: P52564
- Gas: symbol S_23; in cytosol; initial 0; levels 0-1
- MLK2: symbol S_24; in cytosol; initial 0; levels 0-1
- ILK: symbol S_25; in cytosol; initial 0; levels 0-1
- DGK: symbol S_26; in cytosol; initial 0; levels 0-1. There are several different individual diacylglycerol kinases. Diacylglycerol kinase alpha, UniProt ID: P23743 Diacylglycero
- Trx: symbol S_27; in cytosol; initial 0; levels 0-1
- cAMP: symbol S_28; in cytosol; initial 0; levels 0-1. Cyclic AMP Uniprot ID: P49913
- PI3K: symbol S_29; in cytosol; initial 0; levels 0-1. phosphoinositide-3-kinase catalytic, alpha polypeptide (PIK3CA) UniProt Accession ID: P42336 catalytic, beta polypeptide (PIK3CB) UniProt Accessio
- TAO_12: symbol S_30; in cytosol; initial 0; levels 0-1
- Raf_DeP: symbol S_31; in cytosol; initial 0; levels 0-1
- AND_34: symbol S_32; in cytosol; initial 0; levels 0-1
- PLC_g: symbol S_33; in cytosol; initial 0; levels 0-1. Phospholipase C, gamma 1 (PLCG1) UniProt Accession ID: P19174 Gene Name: PLCG1 NCBI Gene ID: 5535
- Graf: symbol S_34; in cytosol; initial 0; levels 0-1
- PTP1b: symbol S_35; in cytosol; initial 0; levels 0-1
- Mekk4: symbol S_36; in cytosol; initial 0; levels 0-1. Mitogen-activated protein kinase kinase kinase 4 Uniprot ID: Q9Y6R4 Gene Name: MAP3K4
- RalBP1: symbol S_37; in cytosol; initial 0; levels 0-1
- PKA: symbol S_38; in cytosol; initial 0; levels 0-1
- PTPa: symbol S_39; in cytosol; initial 0; levels 0-1
- PA: symbol S_40; in cytosol; initial 0; levels 0-1. Phosphatidic acid PubChem ID:
- EGFR: symbol S_41; in cytosol; initial 0; levels 0-1. EGFR_PM is ON when EGF AND (PKC is OFF), unless ({EGF AND Cbl} are ON} AND PKC is OFF). Independently of that, EGFR_PM can also be ON if (PKC AND Ca) are ON AND (alpha-q_R OR alpha-i_R OR alpha-12_13_R) are ON. PTP1b is a negative regulator, but because it is more involved in the recycling endosome (not included in our network), it will fall out of logic {[30], [3], Bourdeau}. ==[[EGFR_PM]]== =
- Talin: symbol S_42; in cytosol; initial 0; levels 0-1. Uniprot ID: Q9Y490
- RGS: symbol S_43; in cytosol; initial 0; levels 0-1
- Pix_Cool: symbol S_44; in cytosol; initial 0; levels 0-1. Cool/Pix proteins
- Sek1: symbol S_45; in cytosol; initial 0; levels 0-1. Also known as MKK4 or MAP2K4. Uniprot ID: P45985
- PIP_4: symbol S_46; in cytosol; initial 0; levels 0-1
- p120RasGAP: symbol S_47; in cytosol; initial 0; levels 0-1
- DOCK180: symbol S_49; in cytosol; initial 0; levels 0-1. Dedicator of cytokinesis 1 [Homo sapiens(human)] U
- B_Arrestin: symbol S_50; in cytosol; initial 0; levels 0-1. Beta-adrenergic receptor kinase 1 UniProt ID: P25098
- Mekk1: symbol S_51; in cytosol; initial 0; levels 0-1. Mitogen-activated protein kinase kinase kinase 1 UniProt ID: Q13233
- GCK: symbol S_52; in cytosol; initial 0; levels 0-1
- PLA2: symbol S_53; in cytosol; initial 0; levels 0-1
- Rho: symbol S_54; in cytosol; initial 0; levels 0-1
- PKC: symbol S_55; in cytosol; initial 0; levels 0-1. The protein kinase c family consists of 15 isozymes in humans [49]. Protein Kinase C alpha Uniprot ID: P17252 Gene Name: PRKCA Gene ID:5578
- Cdc42: symbol S_56; in cytosol; initial 0; levels 0-1. Cell division cycle 42 [Homo sapiens (human)]
- Gbg_1213: symbol S_57; in cytosol; initial 0; levels 0-1
- Integrins: symbol S_58; in cytosol; initial 0; levels 0-1. Integrin, alpha 5(fibronectin re
- PDE4: symbol S_59; in cytosol; initial 0; levels 0-1
- p38: symbol S_60; in cytosol; initial 0; levels 0-1. Mitogen-activated protein kinase 14 UniProt ID: Q16539
- PIP3_345: symbol S_61; in cytosol; initial 0; levels 0-1. Phosphatidylinositol (3,4,5)-triphosphate.
- GRK: symbol S_62; in cytosol; initial 0; levels 0-1. G protein-coupled receptor kinase (unspecified)
- PLD: symbol S_63; in cytosol; initial 0; levels 0-1. Uniprot ID: Q13393 Uniprot ID: O14939 Uniprot ID: Q8N7P1 Uniprot ID: Q8IV08
- Gbg_q: symbol S_64; in cytosol; initial 0; levels 0-1
- Grb2: symbol S_65; in cytosol; initial 0; levels 0-1. Growth factor receptor-bound protein 2 Uniprot Accession ID: Q60631
- RasGRF_GRP: symbol S_66; in cytosol; initial 0; levels 0-1
- Erk: symbol S_67; in cytosol; initial 0; levels 0-1. mitogen-activated protein kinase Mitogen-activated protein kinase 1 UniProt ID: P28482
- MLCK: symbol S_68; in cytosol; initial 0; levels 0-1
- MLK3: symbol S_69; in cytosol; initial 0; levels 0-1. Mitogen-activated protein kinase kinase kinase 11 UniProt ID: Q16584
- RhoK: symbol S_70; in cytosol; initial 0; levels 0-1
- p115RhoGEF: symbol S_71; in cytosol; initial 0; levels 0-1
- Mek: symbol S_72; in cytosol; initial 0; levels 0-1. mitogen-activated protein kinase kinase 1 MAP2K5: UniProt Accession ID: Q13163 MAP2K6: UniProt Accession ID: P52564 MAP2K3: UniProt Accession ID: P467
- RKIP: symbol S_73; in cytosol; initial 0; levels 0-1
- Palpha_1213R: symbol S_74; in cytosol; initial 0; levels 0-1
- PLC_B: symbol S_75; in cytosol; initial 0; levels 0-1. Uniprot ID: Q9NQ66
- p190RhoGAP: symbol S_76; in cytosol; initial 0; levels 0-1
- MLCP: symbol S_77; in cytosol; initial 0; levels 0-1
- PI5K: symbol S_78; in cytosol; initial 0; levels 0-1. Phosphatidylinositol 4-phosphate 5-kinase.
- CaM: symbol S_79; in cytosol; initial 0; levels 0-1. Calmodulin calcium-binding messenger protein Uniprot ID: P62158
- Cas: symbol S_80; in cytosol; initial 0; levels 0-1. Uniprot ID: P56945
- Actin: symbol S_81; in cytosol; initial 0; levels 0-1. Actin (Homo sapiens) Uniprot ID: P60709 Gene Name: ACTB Gene ID: 60
- Gbg_i: symbol S_82; in cytosol; initial 0; levels 0-1
- MLK1: symbol S_83; in cytosol; initial 0; levels 0-1
- Mekk2: symbol S_84; in cytosol; initial 0; levels 0-1
- Akt: symbol S_85; in cytosol; initial 0; levels 0-1. v-akt murine thymoma viral oncogene homolog 1 [Homo sap
- alpha_iR: symbol S_86; in cytosol; initial 0; levels 0-1
- MKPs: symbol S_88; in cytosol; initial 0; levels 0-1
- TAK1: symbol S_89; in cytosol; initial 0; levels 0-1. MAP3K7 = mitogen-activated protein kinase kinase kinase 7 UniProt ID: O43318 Gene Name: MAP3K7
- p90RSK: symbol S_90; in cytosol; initial 0; levels 0-1. Ribosomal protein S6 kinase, 90kDa polypeptide 1 Uniprot ID: Q9UK32
- Rac: symbol S_91; in cytosol; initial 0; levels 0-1. Uniprot ID: P15153 Uniprot ID: P31749 Uniprot ID: P60763
- PAK: symbol S_92; in cytosol; initial 0; levels 0-1. Uniprot ID: Q13177 Uniprot ID: Q13153
- Fak: symbol S_93; in cytosol; initial 0; levels 0-1. Protein tyrosine kinase 2 [Homo sapiens (human)]
- Arp_23: symbol S_94; in cytosol; initial 0; levels 0-1. Uniprot ID: P61160
- Tpl2: symbol S_95; in cytosol; initial 0; levels 0-1. Mitogen-activated protein kinase kinase kinase 8 [Homo sapiens (human)] UniProt Accession ID: P41279
- Myosin: symbol S_96; in cytosol; initial 0; levels 0-1
- ASK1: symbol S_97; in cytosol; initial 0; levels 0-1. Uniprot ID: Q99683
- WASP: symbol S_98; in cytosol; initial 0; levels 0-1. Uniprot ID: P42768